MNXR167458: reaction in the MetaNetX namespace

Reaction: (9Z,12Z)-octadecadienoate (MNXM1108069) + 1,3-di-(9Z,12Z)-octadecadienoylglycerol (MNXM146761) + H(+) (MNXM1) = 1,2,3-tri-(9Z,12Z)-octadecadienoylglycerol (MNXM85813) + H2O (WATER)
Mass and charge balanced.

The same reaction in each source database:
- Rhea 38403: 1,2,3-tri-(9Z,12Z)-octadecadienoylglycerol + H2O = 1,3-di-(9Z,12Z)-octadecadienoylglycerol + (9Z,12Z)-octadecadienoate + H(+)
